Organism: Geotalea daltonii (strain DSM 22248 / JCM 15807 / FRC-32) (Geobacter daltonii)

Sub-pathway: isopentenyl diphosphate from 1-deoxy-D-xylulose 5-phosphate
Step 1 of 6: 1-deoxy-D-xylulose 5-phosphate reductoisomerase, gene dxr (Geob_1516), UniProt B9M5C0, EC 1.1.1.267
  1-deoxy-D-xylulose 5-phosphate + NADPH + H(+) => 2-C-methyl-D-erythritol 4-phosphate + NADP(+) [RHEA:13717]
  Cofactors: Mg(2+), Mn(2+)
  Function: Catalyzes the NADPH-dependent rearrangement and reduction of 1-deoxy-D-xylulose-5-phosphate (DXP) to 2-C-methyl-D-erythritol 4-phosphate (MEP).
  Evidence for the pathway: by sequence model
Step 3 of 6: 4-diphosphocytidyl-2-C-methyl-D-erythritol kinase, gene ispE (Geob_1565), UniProt B9M5U2, EC 2.7.1.148
  4-CDP-2-C-methyl-D-erythritol + ATP = 4-CDP-2-C-methyl-D-erythritol 2-phosphate + ADP + H(+) [RHEA:18437]
  Evidence for the pathway: by sequence model
Step 4 of 6: 2-C-methyl-D-erythritol 2,4-cyclodiphosphate synthase, gene ispF (Geob_0559), UniProt B9LZW2, EC 4.6.1.12
  4-CDP-2-C-methyl-D-erythritol 2-phosphate = 2-C-methyl-D-erythritol 2,4-cyclic diphosphate + CMP [RHEA:23864]
  Cofactors: a divalent metal cation
  Evidence for the pathway: by sequence model
Step 6 of 6: 4-hydroxy-3-methylbut-2-enyl diphosphate reductase, gene ispH (Geob_2363), UniProt B9LZG4, EC 1.17.7.4
  isopentenyl diphosphate + 2 oxidized [2Fe-2S]-[ferredoxin] + H2O = (2E)-4-hydroxy-3-methylbut-2-enyl diphosphate + 2 reduced [2Fe-2S]-[ferredoxin] + 2 H(+) [RHEA:24488]
  dimethylallyl diphosphate + 2 oxidized [2Fe-2S]-[ferredoxin] + H2O = (2E)-4-hydroxy-3-methylbut-2-enyl diphosphate + 2 reduced [2Fe-2S]-[ferredoxin] + 2 H(+) [RHEA:24825]
  Cofactors: [4Fe-4S] cluster
  Function: Catalyzes the conversion of 1-hydroxy-2-methyl-2-(E)-butenyl 4-diphosphate (HMBPP) into a mixture of isopentenyl diphosphate (IPP) and dimethylallyl diphosphate (DMAPP). Acts in the terminal step of the DOXP/MEP pathway for isoprenoid precursor biosynthesis.
  Evidence for the pathway: by sequence model

Pathway: isopentenyl diphosphate biosynthesis via DXP pathway (isoprenoid biosynthesis) in Geotalea daltonii (strain DSM 22248 / JCM 15807 / FRC-32) (Geobacter daltonii).
